Possible Homo sapiens genes, matched automatically to the figure's text: HDAC1, SIRT3, HDAC3, SIRT1, DNMT1, REST, HDAC6, HDAC9, HDAC11, SIRT7, SIRT2, HDAC5, SIRT4, SIRT6, HDAC7, HDAC2, HDAC10, HDAC4, HDAC8, SIRT5

Caption: Mechanism of converting epigenetic marks. Each aversive environmental factor take specific entry to alter the epigenetics, e.g. through altering DNA methyltransferase (DNMT) and changing methyl donor availability to affect DNA methylation, changing histone deacetylase (HDAC) or histone acetyltrasnferase (HAT) to alter histone code, or through altering DNA methylation on regulatory regions of transposon element (TE) or on miRNA to affect TE and miRNA. To this date, there are missing information how environmental factors might directly affect the TE or miRNA. The RE1 silencing transcription factor (REST), which regulates the expression of miRNA, may be a potential pathway. Finally, the genomic polymorphism or C-T mutation resulted single nucleotide variant (SNV) can also affect the CpG methylation.
Paper: Environmental Alterations of Epigenetics Prior to the Birth. Chiao-Ling Lo, et al. Int Rev Neurobiol. ;115:1-49. PMC4158947, F3
Pathway figure: Mechanism of converting epigenetic marks
